Loss of MEN1 leads to renal fibrosis and decreases HGF‐Adamts5 pathway activity via an epigenetic mechanism
Loss of MEN1 leads to renal fibrosis and decreases HGF‐Adamts5 pathway activity via an epigenetic mechanism. Bangming Jin, et al. Clin Transl Med. 2022 Aug;12(8):e982. PMC9377152, F9

A schematic that summarizes the flow of signals from initial kidney damage to the suppression of menin/MLL1 expression, the expression of HGF‐Adamts5 and the activation of multiple signalling pathways involved in kidney fibrosis

Possible Homo sapiens genes, matched automatically to the figure's text: ADAMTS5, HGF, IL6, SOS1, ITK, SLC22A3, KMT2A, MAPK8, MAPK9, MAPK10, WARS1, EPHB2, MAPK1, MAPK3
